A biosynthetic gene cluster
Organism: Lyngbya majuscula (NCBI taxon 158786)
Biosynthetic class: NRPS, Type I; PKS, Type I
Locus: AY652953.1. Evidence linking the locus to the compound: Enzymatic assays; Gene expression correlated with compound production
Annotation: completeness complete, quality questionable.

Genes, in cluster order
- curA (AAT70096.1): CurA. predicted role: biosynthetic; domain order GNAT - ACP - PKS_KS(Hybrid-KS) - PKS_AT - Hal - ACP_beta - ACP_beta - ACP_beta
- curB (AAT70097.1): CurB. predicted role: biosynthetic, additional; domain order PP-binding
- curC (AAT70098.1): CurC. predicted role: biosynthetic; domain order PKS_KS(Iterative-KS)
- curD (AAT70099.1): CurD. predicted role: biosynthetic; domains Chal_sti_synt_N
- curE (AAT70100.1): CurE. predicted role: biosynthetic, additional; domain order ECH
- curF (AAT70101.1): CurF. predicted role: biosynthetic; domain order ECH - PKS_ER - PKS_KS(Trans-AT-KS) - PKS_AT - PKS_DH2 - PKS_PP - Heterocyclization - AMP-binding - PCP
- curG (AAT70102.1): CurG. predicted role: biosynthetic; domain order PKS_KS(Hybrid-KS) - PKS_AT - PKS_KR - PKS_PP
- curH (AAT70103.1): CurH. predicted role: biosynthetic; domain order PKS_KS(Hybrid-KS) - PKS_AT - PKS_DH - PKS_ER - PKS_KR - PKS_PP
- curI (AAT70104.1): CurI. predicted role: biosynthetic; domain order PKS_KS(Hybrid-KS) - PKS_AT - PKS_KR - PKS_PP
- curJ (AAT70105.1): CurJ. predicted role: biosynthetic; domain order PKS_KS(Hybrid-KS) - PKS_AT - PKS_DH2 - cMT - PKS_KR - PKS_PP
- curK (AAT70106.1): CurK. predicted role: biosynthetic; domain order PKS_KS(Hybrid-KS) - PKS_AT - PKS_DH2 - PKS_ER - PKS_KR - PKS_PP
- curL (AAT70107.1): CurL. predicted role: biosynthetic; domain order PKS_KS(Hybrid-KS) - PKS_AT - oMT - PKS_KR - PKS_PP
- curM (AAT70108.1): CurM. predicted role: biosynthetic; domain order PKS_KS(Hybrid-KS) - PKS_AT - PKS_KR - ACP
- curN (AAT70109.1): CurN. predicted role: biosynthetic, additional; domains PF00561, Abhydrolase_6

Assembly line
Modules named Unk have no recorded position, so they may be out of order or listed twice.
Module Unk01 on curF (NRPS type1): condensation (Heterocyclization) - adenylation selecting cysteine
Module 0 on curA (PKS modular starter): acyltransferase - ACP
Module 1 on curA (PKS modular): ketosynthase - acyltransferase - oxidase - ACP - ACP - ACP
Module 2 on curF (PKS modular): ketosynthase - acyltransferase - enoylreductase - ACP
Module 3 on curG (PKS modular): ketosynthase - acyltransferase - ketoreductase - dehydratase - ACP
Module 4 on curH (PKS modular): ketosynthase - acyltransferase - enoylreductase - dehydratase - ketoreductase - ACP
Module 5 on curI (PKS modular): ketosynthase - acyltransferase - dehydratase - ketoreductase - methyltransferase - ACP
Module 6 on curJ (PKS modular): ketosynthase - acyltransferase - enoylreductase - dehydratase - ketoreductase - ACP
Module 7 on curK (PKS modular): ketosynthase - acyltransferase - ketoreductase - methyltransferase - ACP
Module 8 on curL (PKS modular): ketosynthase - acyltransferase - ketoreductase - thioesterase - ACP

References: PMID 15332855, PMID 10482399, PMID 10496976, PMID 9443933, PMID 7565634, PMID 16834357, PMID 17928301, PMID 19835378, PMID 20660778, PMID 21387490, PMID 21357626, PMID 22103656, PMID 22991895

This cluster makes curacin A (MIBiG BGC0001165).

Compounds
- curacin A: C23H35NOS, 373.2439 Da; SMILES C[C@H]1CC1C2=N[C@@H](CS2)/C=C\CC/C=C/C=C(\C)/CC[C@H](CC=C)OC; bioactivity: antitubulin; database ids pubchem:6438908, chebi:3961, chembl:CHEMBL89138, chemspider:4445239